A KEGG ortholog group

Functional classification
- KEGG Orthology (KO) > Not Included in Pathway or Brite > Unclassified: metabolism > Enzymes with EC numbers
- Enzymes > 2. Transferases > 2.5  Transferring alkyl or aryl groups, other than methyl groups > 2.5.1  Transferring alkyl or aryl groups, other than methyl groups (only sub-subclass identified to date) > 2.5.1.76  this ortholog

This ortholog is cysteate synthase.
KEGG ortholog K15527
EC: 2.5.1.76

Cross-references
- COG: COG0498

References
- Graham DE et al. Convergent evolution of coenzyme M biosynthesis in the Methanosarcinales: cysteate synthase evolved from an ancestral threonine synthase. Biochem J 424:467-78 (2009) doi:10.1042/BJ20090999
